Organism: Methanosarcina barkeri (strain Fusaro / DSM 804)

Member: GTP cyclohydrolase MptA, gene mptA (Mbar_A1183), UniProt Q46D91, EC 3.5.4.39
  GTP + H2O = 7,8-dihydroneopterin 2',3'-cyclic phosphate + formate + diphosphate + H(+) [RHEA:25860]
  Cofactors: Fe(2+)
  Evidence for the pathway: by sequence model

Pathway: 5,6,7,8-tetrahydromethanopterin biosynthesis (cofactor biosynthesis) in Methanosarcina barkeri (strain Fusaro / DSM 804).
